Slc27a4 (MGI:MGI:1347347)
Organism: Mus musculus
Type: Gene Ontology causal activity model

Annotated activities:
- Slc27a4 has long-chain fatty acid-CoA ligase activity [PMID 11404000]
- Slc27a4 acts causally upstream of or within very long-chain fatty acid metabolic process (occurs in skin) [PMID 17401141]
- Slc27a4 acts causally upstream of or within skin development [PMID 16354193]
- Slc27a4 acts causally upstream of or within long-chain fatty acid transport (occurs in enterocyte; occurs in intestine) [PMID 14512415]
- Slc27a4 acts causally upstream of or within fatty acid metabolic process (occurs in intestine mucosa) [PMID 18843142]
- Slc27a4 acts causally upstream of or within long-chain fatty acid metabolic process [PMID 11404000]
- Slc27a4 acts causally upstream of or within long-chain fatty acid transport (occurs in ileum; occurs in enterocyte) [PMID 10518211]
- Slc27a4 acts causally upstream of or within very long-chain fatty acid metabolic process [PMID 15653672]
- Slc27a4 acts causally upstream of or within medium-chain fatty acid transport [PMID 17062637]
- Slc27a4 acts causally upstream of or within very long-chain fatty acid metabolic process (occurs in epidermis) [PMID 17401141]
- Slc27a4 acts causally upstream of or within very long-chain fatty acid catabolic process [PMID 17522045]
- Slc27a4 has very long-chain fatty acid-CoA ligase activity; occurs in intestine [PMID 15653672]
- Slc27a4 has very long-chain fatty acid-CoA ligase activity; occurs in brain [PMID 15653672]
- Slc27a4 has very long-chain fatty acid-CoA ligase activity [PMID 15653672]
- Slc27a4 has very long-chain fatty acid-CoA ligase activity; occurs in skin [PMID 15653672]
Other statements:
- Slc27a4 (located in brush border membrane (part of extraembryonic visceral endoderm)) [PMID 14512415]
- Slc27a4 (located in endoplasmic reticulum) [PMID 15496455]
- Slc27a4 (located in microvillus (part of ileum)) [PMID 10518211]
- Slc27a4 (located in plasma membrane) [PMID 15464426]